Pathway: protoheme biosynthesis
Organism: Pseudomonas putida (strain ATCC 700007 / DSM 6899 / JCM 31910 / BCRC 17059 / LMG 24140 / F1)

Class: Porphyrin-containing compound metabolism

Sub-pathway: protoheme from protoporphyrin-IX
Step 1 of 1: Ferrochelatase, gene hemH (Pput_0772), UniProt A5VYH6, EC 4.98.1.1
  heme b + 2 H(+) = protoporphyrin IX + Fe(2+) [RHEA:22584]
  Location: Cytoplasm
  Function: Catalyzes the ferrous insertion into protoporphyrin IX.
  Evidence for the pathway: by sequence model
